pentaerythrityl triacrylate
Homo sapiens, Comparative Toxicogenomics Database, MeSH C027992

Effects on cell and tissue processes:
- pentaerythrityl triacrylate results in increased negative regulation of cell population proliferation, in HEK293 Cells (PMID 29555536)
